Reactions with no subsystem in Escherichia coli (part 6 of 7)
Subsystem of Kim2021 - Development of a Genome-Scale Metabolic Model and Phenome Analysis of the Probiotic Escherichia coli Strain Nissle 1917 (BioModels BIOMD0000001062), a genome-scale metabolic model of Escherichia coli. It holds 896 reactions and 480 genes.

- H2O + Two disacharide linked murein units, pentapeptide crosslinked tetrapeptide (A2pm->D-ala) (middle of chain) → Two linked disacharide pentapeptide and tetrapeptide murein units (uncrosslinked, middle of chain) in the periplasm. Murein D,D-endopeptidase (murein5px4p) (periplasm), encoded by dacB [ECOLIN_RS18325] or mepA [ECOLIN_RS13485] or pbpG [ECOLIN_RS12500] or mepS [ECOLIN_RS12720] or ampH [ECOLIN_RS02290] or mepH [ECOLIN_RS09225] or mepM [ECOLIN_RS10340].
- H2O + Two linked disacharide pentapeptide and tetrapeptide murein units (uncrosslinked, middle of chain) → Two linked disacharide tetrapeptide murein units (uncrosslinked, middle of chain) + D-Alanine in the periplasm. Murein D,D-carboxypeptidase (murein5p4p) (periplasm) (EC 3.4.16.4), encoded by dacA [ECOLIN_RS03445] or dacB [ECOLIN_RS18325] or dacC [ECOLIN_RS04460] or dacD [ECOLIN_RS11905] or ampH [ECOLIN_RS02290].
- Three linked disacharide pentapeptide murein units (uncrosslinked, middle of chain) → Three disacharide linked murein units (pentapeptide crosslinked tetrapeptide (A2pm->D-ala) tetrapeptide corsslinked tetrapeptide (A2pm->D-ala)) (middle of chain) + 2 D-Alanine in the periplasm. Murein crosslinking transpeptidase 1A:(A2pm->D-ala) (periplasm), encoded by (mrdA [ECOLIN_RS03460] and ftsI [ECOLIN_RS00450] and mrcA [ECOLIN_RS19395]) or (mrdA [ECOLIN_RS03460] and ftsI [ECOLIN_RS00450] and mrcB [ECOLIN_RS00835]).
- H2O + Three disacharide linked murein units (pentapeptide crosslinked tetrapeptide (A2pm->D-ala) tetrapeptide corsslinked tetrapeptide (A2pm->D-ala)) (middle of chain) → Three disacharide linked murein units (tetrapeptide crosslinked tetrapeptide (A2pm->D-ala) & tetrapeptide corsslinked tetrapeptide (A2pm->D-ala)) (middle of chain) + D-Alanine in the periplasm. Murein D,D-carboxypeptidase (murein5px4px4p) (periplasm) (EC 3.4.16.4), encoded by dacA [ECOLIN_RS03445] or dacB [ECOLIN_RS18325] or dacC [ECOLIN_RS04460] or dacD [ECOLIN_RS11905] or ampH [ECOLIN_RS02290].
- H2O + Three disacharide linked murein units (tetrapeptide crosslinked tetrapeptide (A2pm->D-ala) & tetrapeptide corsslinked tetrapeptide (A2pm->D-ala)) (middle of chain) → Three disacharide linked murein units (tetrapeptide crosslinked tetrapeptide (A2pm->D-ala), one uncrosslinked tetrapaptide) (middle of chain) in the periplasm. Murein D,D-endopeptidase (murein4px4px4p) (periplasm), encoded by dacB [ECOLIN_RS18325] or mepA [ECOLIN_RS13485] or pbpG [ECOLIN_RS12500] or ampH [ECOLIN_RS02290] or mepS [ECOLIN_RS12720] or mepH [ECOLIN_RS09225] or mepM [ECOLIN_RS10340].
- Three disacharide linked murein units (tetrapeptide crosslinked tetrapeptide (A2pm->D-ala), one uncrosslinked tetrapaptide) (middle of chain) → N-Acetyl-D-glucosamine(anhydrous)N-Acetylmuramyl-tetrapeptide + Two disacharide linked murein units, tetrapeptide corsslinked tetrapeptide (A2pm->D-ala) (middle of chain) in the periplasm. Murein lytic transglycosylase (murein4px4p4p) (periplasm), encoded by slt [ECOLIN_RS25210] or mltA [ECOLIN_RS15675] or mltB [ECOLIN_RS15070] or emtA [ECOLIN_RS07205] or mltC [ECOLIN_RS16480] or mltF [ECOLIN_RS14475] or mltD [ECOLIN_RS01155].
- Two linked disacharide pentapeptide murein units (uncrosslinked, middle of chain) → Two disacharide linked murein units, pentapeptide corsslinked tripeptide (A2pm->A2pm) (middle of chain) + D-Alanyl-D-alanine in the periplasm. Murein crosslinking transpeptidase 1B:(A2pm->A2pm) (periplasm), encoded by ldtE [ECOLIN_RS09385] or ldtD [ECOLIN_RS04895].
- H2O + Two disacharide linked murein units, pentapeptide corsslinked tripeptide (A2pm->A2pm) (middle of chain) → Two disacharide linked murein units, tripeptide crosslinked tripeptide (A2pm->A2pm) (middle of chain) + D-Alanyl-D-alanine in the periplasm. Murein L,D-carboxypeptidase (murein5px3p) (periplasm) (EC 3.4.17.13), encoded by ldtD [ECOLIN_RS04895] or ldtA [ECOLIN_RS11615] or ldtC [ECOLIN_RS06420] or ldtE [ECOLIN_RS09385] or ldtB [ECOLIN_RS04365].
- H2O + Two disacharide linked murein units, tripeptide crosslinked tripeptide (A2pm->A2pm) (middle of chain) → Two linked disacharide tripeptide murein units (uncrosslinked, middle of chain) in the periplasm. Murein L,D-endopeptidase (murein3px3p) (periplasm), encoded by mepA [ECOLIN_RS13485].
- H2O + Two disacharide linked murein units, pentapeptide corsslinked tripeptide (A2pm->A2pm) (middle of chain) → Two linked disacharide pentapeptide and tripeptide murein units (uncrosslinked, middle of chain) in the periplasm. Murein L,D-endopeptidase (murein5px3p) (periplasm), encoded by mepA [ECOLIN_RS13485].
- H2O + Two linked disacharide pentapeptide and tripeptide murein units (uncrosslinked, middle of chain) → D-Alanine + Two linked disacharide tetrapeptide and tripeptide murein units (uncrosslinked, middle of chain) in the periplasm. Murein D,D-carboxypeptidase (murein5p3p) (periplasm) (EC 3.4.16.4), encoded by dacA [ECOLIN_RS03445] or dacB [ECOLIN_RS18325] or dacC [ECOLIN_RS04460] or dacD [ECOLIN_RS11905] or ampH [ECOLIN_RS02290].
- Dodecanoyl-CoA (n-C12:0CoA) + H2O → Coenzyme A + Dodecanoate (n-C12:0) + H+ in the cytosol. Fatty-acid-CoA thioesterase (dodecanoate) (EC 3.1.2.2), encoded by tesB [ECOLIN_RS02705].
- Protein disulfide isomerase II (oxidized) + 2 Reduced glutathione → Protein disulfide isomerase II (reduced) + Oxidized glutathione in the periplasm. DsbC:glutathione thiotransferase, encoded by dsbC [ECOLIN_RS16120].
- Periplasmic disulfide isomerase/thiol-disulphide oxidase (oxidized) + 2 Reduced glutathione → Periplasmic disulfide isomerase/thiol-disulphide oxidase (reduced) + Oxidized glutathione in the periplasm. DsbG:glutathione thiotransferase, encoded by dsbG [ECOLIN_RS03315].
- Trans-octadec-2-enoyl-[acyl-carrier protein] + H+ + Nicotinamide adenine dinucleotide - reduced → Nicotinamide adenine dinucleotide + Octadecanoyl-ACP (n-C18:0ACP) in the cytosol. Enoyl-[acyl-carrier-protein] reductase (NADH) (n-C18:0) (EC 1.3.1.9), encoded by fabI [ECOLIN_RS07775].
- H+ + Nicotinamide adenine dinucleotide phosphate - reduced + Trans-octadec-2-enoyl-[acyl-carrier protein] → Nicotinamide adenine dinucleotide phosphate + Octadecanoyl-ACP (n-C18:0ACP) in the cytosol. Enoyl-[acyl-carrier-protein] reductase (NADPH) (n-C18:0) (EC 1.3.1.10), encoded by fabI [ECOLIN_RS07775].
- Trans-Aconitate ⇌ Cis-Aconitate in the cytosol. Aconitate isomerase (spontaneous) (EC 5.3.3.7), spontaneous (no gene).
- Phosphatidylethanolamine (ditetradec-7-enoyl, n-C14:1) + H2O → 1-Acyl-sn-glycero-3-phosphoethanolamine (n-C14:1) + H+ + Tetradecenoate (n-C14:1) in the periplasm. Phospholipase A2 (phosphatidylethanolamine, n-C14:1) (periplasm), encoded by pldA [ECOLIN_RS21930].
- 1-Acyl-sn-glycero-3-phosphoethanolamine (n-C14:1) + H2O → Sn-Glycero-3-phosphoethanolamine + H+ + Tetradecenoate (n-C14:1) in the periplasm. Lysophospholipase L1 (2-acylglycerophosphoethanolamine, n-C14:1) (periplasm), encoded by tesA [ECOLIN_RS02920].
- H2O + Phosphatidylethanolamine (dioctadec-11-enoyl, n-C18:1) → 1-Acyl-sn-glycero-3-phosphoethanolamine (n-C18:1) + H+ + Octadecenoate (n-C18:1) in the periplasm. Phospholipase A2 (phosphatidylethanolamine, n-C18:1) (periplasm), encoded by pldA [ECOLIN_RS21930].
- 1-Acyl-sn-glycero-3-phosphoethanolamine (n-C18:1) + H2O → Sn-Glycero-3-phosphoethanolamine + H+ + Octadecenoate (n-C18:1) in the periplasm. Lysophospholipase L1 (2-acylglycerophosphoethanolamine, n-C18:1) (periplasm), encoded by tesA [ECOLIN_RS02920].
- 4 Cu+ + 4 H+ + O2 → 4 Copper + 2 H2O in the periplasm. Cuprous Oxidase (Cu+1) (EC 1.16.3), encoded by cueO [ECOLIN_RS00685].
- H+ + Nicotinamide adenine dinucleotide phosphate - reduced + Trans-Oct-2-enoyl-[acyl-carrier protein] → Nicotinamide adenine dinucleotide phosphate + Octanoyl-ACP (n-C8:0ACP) in the cytosol. Enoyl-[acyl-carrier-protein] reductase (NADPH) (n-C8:0) (EC 2.3.1.86), encoded by fabI [ECOLIN_RS07775].
- H+ + Nicotinamide adenine dinucleotide phosphate - reduced + Trans-Dodec-2-enoyl-[acyl-carrier protein] → Dodecanoyl-ACP (n-C12:0ACP) + Nicotinamide adenine dinucleotide phosphate in the cytosol. Enoyl-[acyl-carrier-protein] reductase (NADPH) (n-C12:0) (EC 2.3.1.86), encoded by fabI [ECOLIN_RS07775].
- H2O + Phosphatidylethanolamine (ditetradecanoyl, n-C14:0) → 1-Acyl-sn-glycero-3-phosphoethanolamine (n-C14:0) + H+ + Tetradecanoate (n-C14:0) in the periplasm. Phospholipase A2 (phosphatidylethanolamine, n-C14:0) (periplasm), encoded by pldA [ECOLIN_RS21930].
- 1-Acyl-sn-glycero-3-phosphoethanolamine (n-C14:0) + H2O → Sn-Glycero-3-phosphoethanolamine + H+ + Tetradecanoate (n-C14:0) in the periplasm. Lysophospholipase L1 (2-acylglycerophosphoethanolamine, n-C14:0) (periplasm), encoded by tesA [ECOLIN_RS02920].
- H2O + Phosphatidylethanolamine (dihexadecanoyl, n-C16:0) → 1-Acyl-sn-glycero-3-phosphoethanolamine (n-C16:0) + H+ + Hexadecanoate (n-C16:0) in the periplasm. Phospholipase A2 (phosphatidylethanolamine, n-C16:0) (periplasm), encoded by pldA [ECOLIN_RS21930].
- 1-Acyl-sn-glycero-3-phosphoethanolamine (n-C16:0) + H2O → Sn-Glycero-3-phosphoethanolamine + H+ + Hexadecanoate (n-C16:0) in the periplasm. Lysophospholipase L1 (2-acylglycerophosphoethanolamine, n-C16:0) (periplasm), encoded by tesA [ECOLIN_RS02920].
- H2O + Two linked disacharide pentapeptide murein units (uncrosslinked, middle of chain) → Two linked disacharide pentapeptide and tetrapeptide murein units (uncrosslinked, middle of chain) + D-Alanine in the periplasm. Murein D,D-carboxypeptidase (murein5p5p) (periplasm) (EC 3.4.16.4), encoded by dacA [ECOLIN_RS03445] or dacB [ECOLIN_RS18325] or dacC [ECOLIN_RS04460] or dacD [ECOLIN_RS11905] or ampH [ECOLIN_RS02290].
- Trans-Tetradec-2-enoyl-[acyl-carrier protein] + H+ + Nicotinamide adenine dinucleotide - reduced → Myristoyl-ACP (n-C14:0ACP) + Nicotinamide adenine dinucleotide in the cytosol. Enoyl-[acyl-carrier-protein] reductase (NADH) (n-C14:0) (EC 2.3.1.-), encoded by fabI [ECOLIN_RS07775].
- Trans-Hexadec-2-enoyl-[acyl-carrier protein] + H+ + Nicotinamide adenine dinucleotide phosphate - reduced → Nicotinamide adenine dinucleotide phosphate + Palmitoyl-ACP (n-C16:0ACP) in the cytosol. Enoyl-[acyl-carrier-protein] reductase (NADPH) (n-C16:0) (EC 1.3.1.10), encoded by fabI [ECOLIN_RS07775].
- H+ + Nicotinamide adenine dinucleotide phosphate - reduced + Trans-Dec-2-enoyl-[acyl-carrier protein] → Decanoyl-ACP (n-C10:0ACP) + Nicotinamide adenine dinucleotide phosphate in the cytosol. Enoyl-[acyl-carrier-protein] reductase (NADPH) (n-C10:0) (EC 2.3.1.86), encoded by fabI [ECOLIN_RS07775].
- N-Acetyl-D-glucosamine(anhydrous)N-Acetylmuramyl-tetrapeptide + H2O → N-Acetyl-D-glucosamine + 1,6-anhydrous-N-Acetylmuramyl-tetrapeptide in the cytosol. N-Acetyl-D-glucosamine(anhydrous)N-Acetylmuramyl-tetrapeptide beta -1,4-N-acetylglucosaminidase, encoded by nagZ [ECOLIN_RS06390].
- 1,6-anhydrous-N-Acetylmuramyl-tetrapeptide + H2O → 1,6-anhydrous-N-Acetylmuramyl-tripeptide + D-Alanine in the cytosol. Anhydrous-N-Acetylmuramyl-tetrapeptide L,D-carboxypeptidase, encoded by ldcA [ECOLIN_RS07200].
- 1,6-anhydrous-N-Acetylmuramyl-tetrapeptide + H2O → L-alanine-D-glutamate-meso-2,6-diaminoheptanedioate-D-alanine + 1,6-anhydrous-N-Acetylmuramate in the cytosol. Anhydrous-N-Acetylmuramyl-tetrapeptide amidase, encoded by ampD [ECOLIN_RS00590].
- H2O + Two linked disacharide pentapeptide murein units (uncrosslinked, middle of chain) → Two linked disacharide pentapeptide and tripeptide murein units (uncrosslinked, middle of chain) + D-Alanyl-D-alanine in the periplasm. Murein L,D-carboxypeptidase (murein5p5p) (periplasm) (EC 3.4.17.13), encoded by ldtC [ECOLIN_RS06420] or ldtE [ECOLIN_RS09385] or ldtB [ECOLIN_RS04365] or ldtD [ECOLIN_RS04895] or ldtA [ECOLIN_RS11615].
- H2O + Phosphatidylglycerophosphate (didodecanoyl, n-C12:0) → Phosphatidylglycerol (didodecanoyl, n-C12:0) + Phosphate in the periplasm. Phosphatidylglycerol phosphate phosphatase (periplasm, n-C14:0) (EC 3.1.3.27), encoded by pgpA [ECOLIN_RS02525] or pgpB [ECOLIN_RS07715].
- H2O + Phosphatidylglycerophosphate (dioctadec-11-enoyl, n-C18:1) → Phosphatidylglycerol (dioctadec-11-enoyl, n-C18:1) + Phosphate in the periplasm. Phosphatidylglycerol phosphate phosphatase (periplasm, n-C18:1) (EC 3.1.3.27), encoded by pgpA [ECOLIN_RS02525] or pgpB [ECOLIN_RS07715].
- 2-Acyl-sn-glycero-3-phosphoethanolamine (n-C16:0) + H2O → Sn-Glycero-3-phosphoethanolamine + H+ + Hexadecanoate (n-C16:0) in the cytosol. Lysophospholipase L2 (2-acylglycerophosphoethanolamine, n-C16:0) (EC 3.1.1.5), encoded by pldB [ECOLIN_RS21960].
- 2-Acyl-sn-glycero-3-phosphoglycerol (n-C14:0) + H2O → Glycerophosphoglycerol + H+ + Tetradecanoate (n-C14:0) in the cytosol. Lysophospholipase L2 (2-acylglycerophosphoglycerol, n-C14:0), encoded by pldB [ECOLIN_RS21960].
- 2-Acyl-sn-glycero-3-phosphoglycerol (n-C16:0) + H2O → Glycerophosphoglycerol + H+ + Hexadecanoate (n-C16:0) in the cytosol. Lysophospholipase L2 (2-acylglycerophosphoglycerol, n-C16:0), encoded by pldB [ECOLIN_RS21960].
- 2-Acyl-sn-glycero-3-phosphoglycerol (n-C12:0) + H2O → Dodecanoate (n-C12:0) + Glycerophosphoglycerol + H+ in the cytosol. Lysophospholipase L2 (2-acylglycerophosphoglycerol, n-C12:0), encoded by pldB [ECOLIN_RS21960].
- KDO(2)-lipid (A) + Phosphatidylethanolamine (dihexadec-9enoyl, n-C16:1) → Phosphoethanolamine KDO(2)-lipid (A) + 1,2-Diacyl-sn-glycerol (dihexadec-9-enoyl, n-C16:1) in the periplasm. Phosphoethanolamine transferase (c-C16:1), encoded by eptB [ECOLIN_RS20295].
- H2O + Phosphatidylglycerophosphate (dihexadec-9-enoyl, n-C16:1) → Phosphatidylglycerol (dihexadec-9-enoyl, n-C16:1) + Phosphate in the periplasm. Phosphatidylglycerol phosphate phosphatase (periplasm, n-C16:1) (EC 3.1.3.27), encoded by pgpA [ECOLIN_RS02525] or pgpB [ECOLIN_RS07715].
- H2O + Phosphatidylethanolamine (ditetradec-7-enoyl, n-C14:1) → 2-Acyl-sn-glycero-3-phosphoethanolamine (n-C14:1) + H+ + Tetradecenoate (n-C14:1) in the periplasm. Phospholipase A1 (phosphatidylethanolamine, n-C14:1) (periplasm), encoded by pldA [ECOLIN_RS21930].
- Fused thiol:disulfide interchange protein (oxidized) + Reduced thioredoxin → Fused thiol:disulfide interchange protein (reduced) + Oxidized thioredoxin in the cytosol. DsbD reductase, encoded by (trxC [ECOLIN_RS14615] and dsbD [ECOLIN_RS24030]) or (trxA [ECOLIN_RS21705] and dsbD [ECOLIN_RS24030]).
- 2-Acyl-sn-glycero-3-phosphoethanolamine (n-C12:0) + H2O → Dodecanoate (n-C12:0) + Sn-Glycero-3-phosphoethanolamine + H+ in the cytosol. Lysophospholipase L2 (2-acylglycerophosphoethanolamine, n-C12:0), encoded by pldB [ECOLIN_RS21960].
- H+ + Nicotinamide adenine dinucleotide - reduced + Trans-Dec-2-enoyl-[acyl-carrier protein] → Decanoyl-ACP (n-C10:0ACP) + Nicotinamide adenine dinucleotide in the cytosol. Enoyl-[acyl-carrier-protein] reductase (NADH) (n-C10:0) (EC 2.3.1.-), encoded by fabI [ECOLIN_RS07775].
- H+ + Nicotinamide adenine dinucleotide - reduced + Trans-Dodec-2-enoyl-[acyl-carrier protein] → Dodecanoyl-ACP (n-C12:0ACP) + Nicotinamide adenine dinucleotide in the cytosol. Enoyl-[acyl-carrier-protein] reductase (NADH) (n-C12:0) (EC 2.3.1.-), encoded by fabI [ECOLIN_RS07775].
- H+ + Nicotinamide adenine dinucleotide - reduced + Trans-Hexadec-2-enoyl-[acyl-carrier protein] → Nicotinamide adenine dinucleotide + Palmitoyl-ACP (n-C16:0ACP) in the cytosol. Enoyl-[acyl-carrier-protein] reductase (NADH) (n-C16:0) (EC 1.3.1.9), encoded by fabI [ECOLIN_RS07775].
- L-Allo-threonine + Nicotinamide adenine dinucleotide phosphate ⇌ L-2-Amino-3-oxobutanoate + H+ + Nicotinamide adenine dinucleotide phosphate - reduced in the cytosol. L-allo-threonine dehydrogenase (EC 1.1.1.381), encoded by ydfG [ECOLIN_RS08810].
- L-2-Amino-3-oxobutanoate + H+ → Aminoacetone + CO2 in the cytosol. L-2-amino-3-oxobutanoate decarboxylation (spontaneous) (EC 1.1.1.381), spontaneous (no gene).
- H+ + Nicotinamide adenine dinucleotide phosphate - reduced + Trans-Tetradec-2-enoyl-[acyl-carrier protein] → Myristoyl-ACP (n-C14:0ACP) + Nicotinamide adenine dinucleotide phosphate in the cytosol. Enoyl-[acyl-carrier-protein] reductase (NADPH) (n-C14:0) (EC 2.3.1.86), encoded by fabI [ECOLIN_RS07775].
- Acetoacetyl-ACP + H+ + Nicotinamide adenine dinucleotide phosphate - reduced ⇌ (3R)-3-Hydroxyacyl-[acyl-carrier protein] + Nicotinamide adenine dinucleotide phosphate in the cytosol. 3-oxoacyl-[acyl-carrier-protein] reductase (n-C4:0) (EC 1.1.1.100), encoded by fabG [ECOLIN_RS05445].
- (3R)-3-Hydroxyacyl-[acyl-carrier protein] → But-2-enoyl-[acyl-carrier protein] + H2O in the cytosol. 3-hydroxyacyl-[acyl-carrier-protein] dehydratase (n-C4:0) (EC 4.2.1.58), encoded by fabA [ECOLIN_RS05010] or fabZ [ECOLIN_RS00980].
- But-2-enoyl-[acyl-carrier protein] + H+ + Nicotinamide adenine dinucleotide phosphate - reduced → Butyryl-ACP (n-C4:0ACP) + Nicotinamide adenine dinucleotide phosphate in the cytosol. Enoyl-[acyl-carrier-protein] reductase (NADPH) (n-C4:0) (EC 2.3.1.86), encoded by fabI [ECOLIN_RS07775].
- Butyryl-ACP (n-C4:0ACP) + H+ + Malonyl-[acyl-carrier protein] → 3-Oxohexanoyl-[acyl-carrier protein] + Acyl carrier protein + CO2 in the cytosol. 3-oxoacyl-[acyl-carrier-protein] synthase (n-C6:0) (EC 2.3.1.86), encoded by fabF [ECOLIN_RS06325] or fabB [ECOLIN_RS13460].
- But-2-enoyl-[acyl-carrier protein] + H+ + Nicotinamide adenine dinucleotide - reduced → Butyryl-ACP (n-C4:0ACP) + Nicotinamide adenine dinucleotide in the cytosol. Enoyl-[acyl-carrier-protein] reductase (NADH) (n-C4:0) (EC 2.3.1.-), encoded by fabI [ECOLIN_RS07775].
- H+ + Nicotinamide adenine dinucleotide phosphate - reduced + Trans-Hex-2-enoyl-[acyl-carrier protein] → Hexanoyl-ACP (n-C6:0ACP) + Nicotinamide adenine dinucleotide phosphate in the cytosol. Enoyl-[acyl-carrier-protein] reductase (NADPH) (n-C6:0) (EC 2.3.1.86), encoded by fabI [ECOLIN_RS07775].
- Hexanoyl-ACP (n-C6:0ACP) + H+ + Malonyl-[acyl-carrier protein] → 3-Oxooctanoyl-[acyl-carrier protein] + Acyl carrier protein + CO2 in the cytosol. 3-oxoacyl-[acyl-carrier-protein] synthase (n-C8:0) (EC 2.3.1.86), encoded by fabB [ECOLIN_RS13460] or fabF [ECOLIN_RS06325].
- H2O + Phosphatidylethanolamine (didodecanoyl, n-C12:0) → 1-Acyl-sn-glycero-3-phosphoethanolamine (n-C12:0) + Dodecanoate (n-C12:0) + H+ in the periplasm. Phospholipase A2 (phosphatidylethanolamine, n-C12:0) (periplasm), encoded by pldA [ECOLIN_RS21930].
- 1-Acyl-sn-glycero-3-phosphoethanolamine (n-C12:0) + H2O → Dodecanoate (n-C12:0) + Sn-Glycero-3-phosphoethanolamine + H+ in the periplasm. Lysophospholipase L1 (2-acylglycerophosphoethanolamine, n-C12:0) (periplasm), encoded by tesA [ECOLIN_RS02920].
- H+ + Nicotinamide adenine dinucleotide - reduced + Trans-Hex-2-enoyl-[acyl-carrier protein] → Hexanoyl-ACP (n-C6:0ACP) + Nicotinamide adenine dinucleotide in the cytosol. Enoyl-[acyl-carrier-protein] reductase (NADH) (n-C6:0) (EC 2.3.1.-), encoded by fabI [ECOLIN_RS07775].
- H+ + Nicotinamide adenine dinucleotide - reduced + Trans-Oct-2-enoyl-[acyl-carrier protein] → Nicotinamide adenine dinucleotide + Octanoyl-ACP (n-C8:0ACP) in the cytosol. Enoyl-[acyl-carrier-protein] reductase (NADH) (n-C8:0) (EC 2.3.1.-), encoded by fabI [ECOLIN_RS07775].
- Hydrogen peroxide + H+ + Nicotinamide adenine dinucleotide - reduced → 2 H2O + Nicotinamide adenine dinucleotide in the cytosol. NADH peroxidase (EC 1.11.1.1), encoded by ahpF [ECOLIN_RS03325] and ahpC [ECOLIN_RS03320].
- Flavin adenine dinucleotide oxidized + Stearoyl-CoA (n-C18:0CoA) ⇌ Flavin adenine dinucleotide reduced + Trans-Octadec-2-enoyl-CoA in the cytosol. Acyl-CoA dehydrogenase (octadecanoyl-CoA), encoded by fadE [ECOLIN_RS01745].
- (S)-3-Hydroxyoctadecanoyl-CoA ⇌ Trans-Octadec-2-enoyl-CoA + H2O in the cytosol. 3-hydroxyacyl-CoA dehydratase (3-hydroxyoctadecanoyl-CoA) (EC 4.2.1.134, 4.2.1.17), encoded by fadJ [ECOLIN_RS13550] or fadB [ECOLIN_RS25970].
- Octadecenoyl-CoA (n-C18:1CoA) ⇌ Trans-Octadec-2-enoyl-CoA in the cytosol. 3-cis-2-trans-enoyl-CoA isomerase (EC 5.3.3.8), encoded by fadB [ECOLIN_RS25970].
- Octadecenoyl-CoA (n-C18:1CoA) ⇌ Trans-Octadec-2-enoyl-CoA in the cytosol. 3-cis-2-trans-enoyl-CoA isomerase (EC 5.3.3.8), encoded by fadB [ECOLIN_RS25970].
- 2-dodecanoyl-sn-glycerol 3-phosphate + H2O → Dodecanoate (n-C12:0) + Glycerol 3-phosphate + 2 H+ in the cytosol. Lysophospholipase L2 (2-acylglycerophosphotidate, n-C12:0) (EC 3.1.1.5), encoded by pldB [ECOLIN_RS21960].
- Decanoyl-CoA (n-C10:0CoA) + Flavin adenine dinucleotide oxidized ⇌ Trans-Dec-2-enoyl-CoA + Flavin adenine dinucleotide reduced in the cytosol. Acyl-CoA dehydrogenase (decanoyl-CoA) (EC 1.3.99.3), encoded by fadE [ECOLIN_RS01745].
- 4-Deoxy-L-threo-5-hexosulose uronate → 2,5-Diketo-3-deoxy-D-gluconate in the cytosol. 5-keto-4-deoxyuronate isomerase, encoded by kduI [ECOLIN_RS15955].
- 6-Phospho-beta-D-glucosyl-(1,4)-D-glucose + H2O → D-Glucose 6-phosphate + D-Glucose in the cytosol. 6-phospho-beta-glucosidase, encoded by chbF [ECOLIN_RS09670] or bglB [ECOLIN_RS21415].
- 2-Octaprenylphenol + 2 ATP + 3 H2O + Nicotinamide adenine dinucleotide → 2-Octaprenyl-6-hydroxyphenol + 2 ADP + 3 H+ + Nicotinamide adenine dinucleotide - reduced + 2 Phosphate in the cytosol. 2-Octaprenylphenol hydroxylase (anaerobic), no gene assigned.
- ATP + Coenzyme A + D-Carnitine → ADP + D-carnitinyl-CoA + Phosphate in the cytosol. D-Carnitine-CoA Ligase, encoded by caiC [ECOLIN_RS00205].
- D-tartrate → H2O + Oxaloacetate in the cytosol. D(-)-tartrate dehydratase (EC 4.2.1.81), encoded by fumB [ECOLIN_RS23850]. Closed in the default model.
- ATP + Coenzyme A + L-Carnitine → ADP + L-Carnitinyl-CoA + Phosphate in the cytosol. Carnitine-CoA Ligase, encoded by caiC [ECOLIN_RS00205].
- H2O + Phosphatidylethanolamine (dihexadec-9enoyl, n-C16:1) → 1-Acyl-sn-glycero-3-phosphoethanolamine (n-C16:1) + H+ + Hexadecenoate (n-C16:1) in the periplasm. Phospholipase A2 (phosphatidylethanolamine, n-C16:1) (periplasm), encoded by pldA [ECOLIN_RS21930].
- 1-Acyl-sn-glycero-3-phosphoethanolamine (n-C16:1) + H2O → Sn-Glycero-3-phosphoethanolamine + H+ + Hexadecenoate (n-C16:1) in the periplasm. Lysophospholipase L1 (2-acylglycerophosphoethanolamine, n-C16:1) (periplasm), encoded by tesA [ECOLIN_RS02920].
- H2O + Phosphatidylethanolamine (dioctadecanoyl, n-C18:0) → 1-Acyl-sn-glycero-3-phosphoethanolamine (n-C18:0) + H+ + Octadecanoate (n-C18:0) in the periplasm. Phospholipase A2 (phosphatidylethanolamine, n-C18:0) (periplasm), encoded by pldA [ECOLIN_RS21930].
- 1-Acyl-sn-glycero-3-phosphoethanolamine (n-C18:0) + H2O → Sn-Glycero-3-phosphoethanolamine + H+ + Octadecanoate (n-C18:0) in the periplasm. Lysophospholipase L1 (2-acylglycerophosphoethanolamine, n-C18:0) (periplasm), encoded by tesA [ECOLIN_RS02920].
- 2-tetradecanoyl-sn-glycerol 3-phosphate + H2O → Glycerol 3-phosphate + 2 H+ + Tetradecanoate (n-C14:0) in the cytosol. Lysophospholipase L2 (2-acylglycerophosphotidate, n-C14:0) (EC 3.1.1.5), encoded by pldB [ECOLIN_RS21960].
- 2-hexadecanoyl-sn-glycerol 3-phosphate + H2O → Glycerol 3-phosphate + 2 H+ + Hexadecanoate (n-C16:0) in the cytosol. Lysophospholipase L2 (2-acylglycerophosphotidate, n-C16:0) (EC 3.1.1.5), encoded by pldB [ECOLIN_RS21960].
- 2-hexadec-9-enoyl-sn-glycerol 3-phosphate + H2O → Glycerol 3-phosphate + 2 H+ + Hexadecenoate (n-C16:1) in the cytosol. Lysophospholipase L2 (2-acylglycerophosphotidate, n-C16:1), encoded by pldB [ECOLIN_RS21960].
- 2-octadecanoyl-sn-glycerol 3-phosphate + H2O → Glycerol 3-phosphate + 2 H+ + Octadecanoate (n-C18:0) in the cytosol. Lysophospholipase L2 (2-acylglycerophosphotidate, n-C18:0) (EC 3.1.1.5), encoded by pldB [ECOLIN_RS21960].
- 2-octadec-11-enoyl-sn-glycerol 3-phosphate + H2O → Glycerol 3-phosphate + 2 H+ + Octadecenoate (n-C18:1) in the cytosol. Lysophospholipase L2 (2-acylglycerophosphotidate, n-C18:1), encoded by pldB [ECOLIN_RS21960].
- L-Galactonate + Nicotinamide adenine dinucleotide → H+ + Nicotinamide adenine dinucleotide - reduced + D-Tagaturonate in the cytosol. L-galactonate oxidoreductase (EC 1.1.1.), encoded by lgoD [ECOLIN_RS25015]. Closed in the default model.
- Tetradecenoyl-CoA (n-C14:1CoA) ⇌ Trans-Tetradec-2-enoyl-CoA in the cytosol. 3-cis-2-trans-enoyl-CoA isomerase (EC 5.3.3.8), encoded by fadB [ECOLIN_RS25970].
- Tetradecenoyl-CoA (n-C14:1CoA) ⇌ Trans-Tetradec-2-enoyl-CoA in the cytosol. 3-cis-2-trans-enoyl-CoA isomerase (EC 5.3.3.8), encoded by fadB [ECOLIN_RS25970].
- S-Adenosyl-L-methionine + Malonyl CoA → Malonyl-CoA methyl ester + S-Adenosyl-L-homocysteine in the cytosol. Malonyl-CoA methyltransferase, encoded by bioC [ECOLIN_RS04140].
- H+ + Malonyl-[acyl-carrier protein] + Malonyl-CoA methyl ester → 3-Oxo-glutaryl-[acyl-carrier protein] methyl ester + CO2 + Coenzyme A in the cytosol. 3-Oxo-glutaryl-[ACP] methyl ester synthase, encoded by fabH [ECOLIN_RS06305].
- H+ + Nicotinamide adenine dinucleotide phosphate - reduced + 3-Oxo-glutaryl-[acyl-carrier protein] methyl ester → 3-Hydroxyglutaryl-[acyl-carrier protein] methyl ester + Nicotinamide adenine dinucleotide phosphate in the cytosol. 3-Oxo-glutaryl-[ACP] methyl ester reductase, encoded by fabG [ECOLIN_RS05445].
- Glutaryl-[acyl-carrier protein] methyl ester + H+ + Malonyl-[acyl-carrier protein] → 3-Oxo-pimeloyl-[acyl-carrier protein] methyl ester + Acyl carrier protein + CO2 in the cytosol. 3-Oxo-pimeloyl-[ACP] methyl ester synthase, encoded by fabB [ECOLIN_RS13460].
- H+ + Nicotinamide adenine dinucleotide phosphate - reduced + 3-Oxo-pimeloyl-[acyl-carrier protein] methyl ester → 3-Hydroxypimeloyl-[acyl-carrier protein] methyl ester + Nicotinamide adenine dinucleotide phosphate in the cytosol. 3-Oxo-pimeloyl-[ACP] methyl ester reductase, encoded by fabG [ECOLIN_RS05445].
- 2 GTP → Cyclic diguanosine monophosphate + 2 Diphosphate in the cytosol. Diguanylate cyclase, encoded by dgcM [ECOLIN_RS08045] or dgcP [ECOLIN_RS09995] or dgcZ [ECOLIN_RS08795] or dgcT [ECOLIN_RS05345].
- Cyclic diguanosine monophosphate + H2O → 5-Phosphoguanylyl(3->5)guanosine + H+ in the cytosol. 3,5-cyclic-nucleotide phosphodiesterase, encoded by pdeF [ECOLIN_RS14210] or pdeH [ECOLIN_RS20160] or pdeR [ECOLIN_RS07755] or pdeL [ECOLIN_RS02075].
- 5-Phosphoguanylyl(3->5)guanosine + H2O → 2 GMP + H+ in the cytosol. Linear diguanylate phosphodiesterase, encoded by pdeR [ECOLIN_RS07755].
- Hexadecenoyl-CoA (n-C16:1CoA) ⇌ Trans-Hexadec-2-enoyl-CoA in the cytosol. 3-cis-2-trans-enoyl-CoA isomerase (EC 5.3.3.8), encoded by fadB [ECOLIN_RS25970].
- Hexadecenoyl-CoA (n-C16:1CoA) ⇌ Trans-Hexadec-2-enoyl-CoA in the cytosol. 3-cis-2-trans-enoyl-CoA isomerase (EC 5.3.3.8), encoded by fadB [ECOLIN_RS25970].
- Dihydroneopterin ⇌ Dihydromonapterin in the cytosol. Dihydroneopterin epimerase, encoded by folB [ECOLIN_RS17660].
- Dihydromonapterin + H+ + Nicotinamide adenine dinucleotide phosphate - reduced → Tetrahydromonapterin + Nicotinamide adenine dinucleotide phosphate in the cytosol. Dihydromonapterin reductase, encoded by folM [ECOLIN_RS08970].
- Selenodiglutathione + H+ + Nicotinamide adenine dinucleotide phosphate - reduced → Glutathiolselenolate + Reduced glutathione + Nicotinamide adenine dinucleotide phosphate in the cytosol. Selenate glutathione reductase II, no gene assigned.
- Glutathiolselenolate + Nicotinamide adenine dinucleotide phosphate - reduced → Reduced glutathione + Nicotinamide adenine dinucleotide phosphate + Selenide in the cytosol. Selenate glutathione reductase III, no gene assigned.
- Glutaredoxin (oxidized) + 2 Reduced glutathione → Glutaredoxin (reduced) + Oxidized glutathione in the cytosol. Glutaredoxin reductase (EC 1.8.4.2), encoded by grxB [ECOLIN_RS06170] or grxC [ECOLIN_RS20605] or grxD [ECOLIN_RS09220] or grxA [ECOLIN_RS04520].
- Glutaredoxin (reduced) + CDP → Glutaredoxin (oxidized) + DCDP + H2O in the cytosol. Ribonucleoside-diphosphate reductase (CDP) (glutaredoxin), encoded by (grxA [ECOLIN_RS04520] and nrdE [ECOLIN_RS14920] and nrdF [ECOLIN_RS14925]) or (nrdE [ECOLIN_RS14920] and nrdF [ECOLIN_RS14925] and grxC [ECOLIN_RS20605]) or (nrdE [ECOLIN_RS14920] and nrdF [ECOLIN_RS14925] and grxB [ECOLIN_RS06170]) or (nrdE [ECOLIN_RS14920] and nrdF [ECOLIN_RS14925] and grxD [ECOLIN_RS09220]).
- Glutaredoxin (reduced) + UDP → DUDP + Glutaredoxin (oxidized) + H2O in the cytosol. Ribonucleoside-diphosphate reductase (UDP) (glutaredoxin), encoded by (grxA [ECOLIN_RS04520] and nrdE [ECOLIN_RS14920] and nrdF [ECOLIN_RS14925]) or (nrdE [ECOLIN_RS14920] and nrdF [ECOLIN_RS14925] and grxC [ECOLIN_RS20605]) or (nrdE [ECOLIN_RS14920] and nrdF [ECOLIN_RS14925] and grxD [ECOLIN_RS09220]) or (nrdE [ECOLIN_RS14920] and nrdF [ECOLIN_RS14925] and grxB [ECOLIN_RS06170]).
- Glutaredoxin (reduced) + 3'-Phosphoadenylyl sulfate → Glutaredoxin (oxidized) + 2 H+ + Adenosine 3',5'-bisphosphate + Sulfite in the cytosol. Phosphoadenylyl-sulfate reductase (glutaredoxin) (EC 1.8.4.8), encoded by (grxC [ECOLIN_RS20605] and cysH [ECOLIN_RS15400]) or (grxA [ECOLIN_RS04520] and cysH [ECOLIN_RS15400]) or (grxB [ECOLIN_RS06170] and cysH [ECOLIN_RS15400]) or (grxD [ECOLIN_RS09220] and cysH [ECOLIN_RS15400]).
- ADP + Glutaredoxin (reduced) → DADP + Glutaredoxin (oxidized) + H2O in the cytosol. Ribonucleoside-diphosphate reductase (ADP) (glutaredoxin), encoded by (nrdE [ECOLIN_RS14920] and nrdF [ECOLIN_RS14925] and grxB [ECOLIN_RS06170]) or (nrdE [ECOLIN_RS14920] and nrdF [ECOLIN_RS14925] and grxC [ECOLIN_RS20605]) or (grxA [ECOLIN_RS04520] and nrdE [ECOLIN_RS14920] and nrdF [ECOLIN_RS14925]) or (nrdE [ECOLIN_RS14920] and nrdF [ECOLIN_RS14925] and grxD [ECOLIN_RS09220]).